Pathway: spermidine biosynthesis
Organism: Prochlorococcus marinus (strain MIT 9312)

Class: Amine and polyamine biosynthesis

Sub-pathway: spermidine from putrescine
Step 1 of 1: Polyamine aminopropyltransferase, gene speE (PMT9312_1778), UniProt Q317V6, EC 2.5.1.16
  S-adenosyl 3-(methylsulfanyl)propylamine + putrescine = S-methyl-5'-thioadenosine + spermidine + H(+) [RHEA:12721]
  Location: Cytoplasm
  Function: Catalyzes the irreversible transfer of a propylamine group from the amino donor S-adenosylmethioninamine (decarboxy-AdoMet) to putrescine (1,4-diaminobutane) to yield spermidine.
  Evidence for the pathway: by sequence model
